EC 1.5.99.B4: flavin-containing opine dehydrogenase (BRENDA)

Protein in Bradyrhizobium japonicum: ooxA (Q89E96), bll7193 (Q89E94), soxB (Q89E97) (subunits BjOdhA (bll7191 or ooxA), BjOdhB1 (bll7193), and BjOdhB2 (bll7190 or soxB)) [Watanabe 2016, Watanabe 2015]
Natural substrates and products in Bradyrhizobium japonicum: N2-(D-1-carboxyethyl)-L-arginine + FAD + H2O -> L-arginine + pyruvate + FADH2 (i.e. D-octopine) [Watanabe 2016, Watanabe 2015]
Substrates and products in Bradyrhizobium japonicum: N2-(D-1-carboxyethyl)-L-arginine + FAD + H2O -> L-arginine + pyruvate + FADH2 (i.e. D-octopine, the electrons obtained through the oxidation of octopine are received by FMN via FAD in the beta-subunit, and finally transferred to an electron acceptor via the [2Fe-2S] cluster bound to [Fe-S]site 2, FAD in the alpha-subunit, and/or [4Fe-4S] cluster bound to [Fe-S]site 1. 2,6-Dichloroindophenol is used as final electron acceptor) [Watanabe 2016]; analysis of specificity of electron acceptors using 2,6-dichloroindophenol, 4-iodonitrotetrazolium violet (INT) or nitroblue tetrazolium (NBT) together with phenazine methosulfate (PMS) (electron-transfer intermediate), ferricyanide, horse heart cytochrome c, and NAD(P)+. Enzyme BjOdhAB2C and BjOdhAB1C both function as octopine-specific OpnDH, poor activity with nopaline [Watanabe 2015]
Cofactors in Bradyrhizobium japonicum: FAD (FAD in alpha- and beta-subunits) [Watanabe 2016]; FMN (1 FMN between the alpha- and beta-subunits) [Watanabe 2016]; cysteine residues in the [Fe-S] binding site natively form disulfide bond(s) [Watanabe 2016]; [4Fe-4S] and [2Fe-2S] clusters bind to two different types of [Fe-S] binding sites in the gamma- and alpha-subunits, respectively. Site [Fe-S]site 1 consists of Cys56-X4-Cys61-X2-Cys64-X11~12-Cys77 near the C-terminus, while site [Fe-S]site 2 consists of Cys380-X-Cys382-X15~20-Cys415-X4-Cys420 [Watanabe 2016]; [2Fe-2S]-center (importance of the [2Fe-2S] cluster for catalytic activity, the [Fe-S]site 2 of BjOpnDH binds to the [2Fe-2S] clusters. The gamma-subunit by itself is necessary for the adequate binding of [2Fe-2S]. The [2Fe-2S] cluster is important for structural folding and enzyme catalysis) [Watanabe 2016]; [4Fe-4S]-center (the [Fe-S]site 1 of BjOpnDH binds to the [4Fe-4S] clusters) [Watanabe 2016]; FAD [Watanabe 2015]; FMN [Watanabe 2015]; electron acceptor specificities of BjOdhAB2C and BjOdhAB1C, overview [Watanabe 2015]; [2Fe-2S]-center ([4Fe-4S] and [2Fe-2S] clusters bind to two different types of [Fe-S] binding sites in the gamma- and alpha-subunits, respectively. The [2Fe-2S] cluster is important for structural folding and enzyme catalysis) [Watanabe 2015]; [4Fe-4S]-center ([4Fe-4S] and [2Fe-2S] clusters bind to two different types of [Fe-S] binding sites in the gamma- and alpha-subunits, respectively) [Watanabe 2015]
Metals and ions in Bradyrhizobium japonicum: Fe2+ (electron paramagnetic resonance analysis) [Watanabe 2016]; Fe2+ (in iron-sufur clusters, [4Fe-4S] and [2Fe-2S], overview) [Watanabe 2015]
Inhibitors (-) in Bradyrhizobium japonicum: L-arginine (substrate inhibition) [Watanabe 2015]; L-lysine [Watanabe 2015]; L-ornithine [Watanabe 2015]
KM in Bradyrhizobium japonicum: 1.29 mM for N2-(D-1-carboxyethyl)-L-arginine (pH 9.0, 30°C, with nitroblue tetrazolium (NBT) together with phenazine methosulfate, recombinant His6-tagged enzyme) [Watanabe 2015]; 3.54 mM for N2-(D-1-carboxyethyl)-L-arginine (pH 9.0, 30°C, with cytochrome c, recombinant His6-tagged enzyme) [Watanabe 2015]; 4.81 mM for N2-(D-1-carboxyethyl)-L-arginine (pH 9.0, 30°C, with 2,6-dichloroindophenol, recombinant His6-tagged enzyme) [Watanabe 2015]; 6.52 mM for N2-(D-1-carboxyethyl)-L-arginine (pH 9.0, 30°C, with ferricyanide, recombinant His6-tagged enzyme) [Watanabe 2015]; 12.9 mM for N2-(D-1-carboxyethyl)-L-arginine (pH 9.0, 30°C, with 4-iodonitrotetrazolium violet (INT) together with phenazine methosulfate, recombinant His6-tagged enzyme) [Watanabe 2015]
kcat in Bradyrhizobium japonicum: 0.093 s-1 for N2-(D-1-carboxyethyl)-L-arginine (pH 9.0, 30°C, with nitroblue tetrazolium (NBT) together with phenazine methosulfate, recombinant His6-tagged enzyme) [Watanabe 2015]; 0.098 s-1 for N2-(D-1-carboxyethyl)-L-arginine (pH 9.0, 30°C, with 2,6-dichloroindophenol, recombinant His6-tagged enzyme) [Watanabe 2015]; 0.173 s-1 for N2-(D-1-carboxyethyl)-L-arginine (pH 9.0, 30°C, with cytochrome c, recombinant His6-tagged enzyme) [Watanabe 2015]; 0.21 s-1 for N2-(D-1-carboxyethyl)-L-arginine (pH 9.0, 30°C, with 4-iodonitrotetrazolium violet (INT) together with phenazine methosulfate, recombinant His6-tagged enzyme) [Watanabe 2015]; 0.252 s-1 for N2-(D-1-carboxyethyl)-L-arginine (pH 9.0, 30°C, with ferricyanide, recombinant His6-tagged enzyme) [Watanabe 2015]
kcat/KM in Bradyrhizobium japonicum: 1.97 mM-1 s-1 for N2-(D-1-carboxyethyl)-L-arginine (mutant alphaC382Sbetagamma, pH 9.0, 30°C) [Watanabe 2016]; 3.73 mM-1 s-1 for N2-(D-1-carboxyethyl)-L-arginine (recombinant wild-type enzyme, pH 9.0, 30°C) [Watanabe 2016]; 0.0163 mM-1 s-1 for N2-(D-1-carboxyethyl)-L-arginine (pH 9.0, 30°C, with 4-iodonitrotetrazolium violet (INT) together with phenazine methosulfate, recombinant His6-tagged enzyme) [Watanabe 2015]; 0.0203 mM-1 s-1 for N2-(D-1-carboxyethyl)-L-arginine (pH 9.0, 30°C, with 2,6-dichloroindophenol, recombinant His6-tagged enzyme) [Watanabe 2015]; 0.0387 mM-1 s-1 for N2-(D-1-carboxyethyl)-L-arginine (pH 9.0, 30°C, with ferricyanide, recombinant His6-tagged enzyme) [Watanabe 2015]; 0.0489 mM-1 s-1 for N2-(D-1-carboxyethyl)-L-arginine (pH 9.0, 30°C, with cytochrome c, recombinant His6-tagged enzyme) [Watanabe 2015]; 0.0721 mM-1 s-1 for N2-(D-1-carboxyethyl)-L-arginine (pH 9.0, 30°C, with nitroblue tetrazolium (NBT) together with phenazine methosulfate, recombinant His6-tagged enzyme) [Watanabe 2015]
Specific activity in Bradyrhizobium japonicum: 0.257 µmol/min/mg (purified recombinant enzyme mutant alphaC382Sbetagamma, pH 9.0, 30°C) [Watanabe 2016]; 0.504 µmol/min/mg (purified recombinant wild-type enzyme, pH 9.0, 30°C) [Watanabe 2016]
Function in Bradyrhizobium japonicum: evolution (two types of ProDHs, alphabetagammadelta, and alpha4beta4 complexes, have been identified from hyperthermophilic archaea, and their alpha-subunits commonly correspond to the gamma-subunit of OpnDH. OpnDH belongs to a group of so-called dye-linked dehydrogenases that catalyze the oxidation of various organic acids, amino acids, and alcohols in the presence of an artificial electron acceptor, such as 2,6-dichloroindophenol, in which FAD and/or FMN is commonly contained as a prosthetic group(s)) [Watanabe 2016]; malfunction (loss of the [4Fe-4S] cluster and/or gamma-subunit by itself has no effect on the binding of FAD and FMN. A marked decrease in the activity of the alphabeta mutant appears to be due to the (partial) degradation of the [2Fe-2S] cluster) [Watanabe 2016]; the gamma-subunit by itself is necessary for the adequate binding of FMN and [2Fe-2S], particularly the latter. The removal of the [4Fe-4S] cluster may result in the easier formation of a disulfide bond between the remaining three cysteine residues in [Fe-S]site 1 of the alphabetagammaC61S mutant than in alphabetagamma-wild-type for structural stabilization [Watanabe 2016]; evolution (opine dehydrogenase (OpnDH) belongs to a group of so-called dye-linked dehydrogenases that catalyze the oxidation of various organic acids, amino acids, and alcohols in the presence of an artificial electron acceptor, such as 2,6-dichloroindophenol, in which FAD and/or FMN is commonly contained as a prosthetic group(s). This enzyme is phylogenetically related to hydrogen cyanide synthase, EC 1.4.99.5, from bacteria, D-hydroxyproline dehydrogenase from bacteria, and L-proline dehydrogenase, EC 1.5.5.2, from archaea. In contrast to Agrobacterium species, PpOpnDH and BjOpnDH genes are located on the chromosome. Flavin-containing OpnDH (the beta-subunit) belongs to the D-amino acid oxidase (DAD) superfamily (pfam01266). An ancestor of this protein family may inherently possess FMN between the alpha- and beta-subunits, and OpnDHtype-1 and OpnDHtype-2 may have acquired the same substrate specificity independently, convergent evolution of OpnDH) [Watanabe 2015]; a poor phylogenetic relationship exists between OdhB1 and OdhB2 in spite of them both functioning as octopine dehydrogenases, which provided clear evidence for the acquisition of novel functions by subunit exchange [Watanabe 2015]; physiological function (a potential physiological role in opine catabolism may be limited to (active) BjOpnDH2 because the OdhA and OdhC proteins preferentially associate with OdhB2 over OdhB1) [Watanabe 2015]
Variants in Bradyrhizobium japonicum: C382S (site-directed mutagenesis, FAD and FMN are detected at very low level in the extract of the alphaC382Sbetagamma mutant. The recombinant expression level of the alphaC382Sbetagamma mutant is approximately 6fold lower than that of alphabetagamma-wild-type) [Watanabe 2016]; C61S (site-directed mutagenesis, the alphabetagammaC61S mutant is more resistant to the thermal treatment than the wild-type) [Watanabe 2016]
Subunits in Bradyrhizobium japonicum: heterododecamer (alpha4beta4gamma4) [Watanabe 2016, Watanabe 2015]; BjOdhB1 and BjOdhB2 both assemble with common alpha- and gamma-subunits, and function as the same octopine dehydrogenase. Most of the purified BjOdhAB2C exists as alpha4beta4gamma4 as determined by gel-filtration, while BjOdhB1 is clearly dominant in purified BjOdhAB1C, thereby confirming that the molar ratio of FAD:FMN of the former (1.8:1.0) is similar to that of PpOdhABC. The gene cluster from Bradyrhizobium japonicum consists of genes OdhB1-C-A-B2, from which two proteins, OdhAB1C and OdhAB2C, appear through the assembly of each beta-subunit together with common alpha- and gamma-subunits, overview. A poor phylogenetic relationship exists between OdhB1 and OdhB2 in spite of them both functioning as octopine dehydrogenases, which provided clear evidence for the acquisition of novel functions by subunit exchange [Watanabe 2015]
pH optimum in Bradyrhizobium japonicum: 9 (assay at) [Watanabe 2016, Watanabe 2015]; pH optimum of BjOdhAB2C and BjOdhAB1C, overview [Watanabe 2015]
Temperature optimum in Bradyrhizobium japonicum: 30 °C (assay at) [Watanabe 2016, Watanabe 2015]
Thermal stability in Bradyrhizobium japonicum: 45 °C (after incubation for 10 min at 45°C, pH 8.0, the activities of mutant alphabetagammaC61S and alphabetagamma-wild-type maintain 49% and 30% of initial activity, respectively) [Watanabe 2016]
Cloning in Bradyrhizobium japonicum: genes bll7191, bll7190, and bll7192, sequence comparisons and phylogenetic analysis, recombinant expression from vectors pETDuet-1, pACYCDuet-1, and pCOLADuet-1 with the (His)6-tag attached to the N-terminus of the bll7190 gene, whereas the S-tag is attached to the C-termini of the bll7191 and bll7192 genes, recombinant expression of wild-type and mutant enzymes in Escherichia coli strain BL21(DE3) [Watanabe 2016]; the gene cluster from Bradyrhizobium japonicum consists of genes OdhB1-C-A-B2, from which two proteins, OdhAB1C and OdhAB2C, appear through the assembly of each beta-subunit together with common alpha- and gamma-subunits, and amino acid sequence determination, analysis, and comparisons, genetic structure, phylogenetic analysis, recombinant expression as N-terminally His6-tagged proteins in Escherichia coli strain BL21(DE3), recombinant expression of the PpOdhABC gene cluster in Pseudomonas putida [Watanabe 2015]
Purification in Bradyrhizobium japonicum: recombinant His- and S-tagged wild-type and mutant enzymes from Escherichia coli strain BL21(DE3) by affinity chromatography as holoenzymes. The expression level of the alphaC382Sbetagamma mutant is approximately 6fold lower than that of alphabetagamma-wild-type [Watanabe 2016]; recombinant His6-tagged enzyme from Escherichia coli strain BL21(DE3) by nickel affinity chromatography, ultrafiltration, dialysis, and gel filtration [Watanabe 2015]
Names used in Bradyrhizobium japonicum: BjOpnDH [Watanabe 2016, Watanabe 2015]; bll7190 [Watanabe 2016, Watanabe 2015]; bll7191 [Watanabe 2016, Watanabe 2015]; bll7192 [Watanabe 2016, Watanabe 2015]; bll7193 [Watanabe 2016, Watanabe 2015]; flavin-containing opine dehydrogenase [Watanabe 2016, Watanabe 2015]; Nox/Oox-like protein [Watanabe 2016, Watanabe 2015]; OpnDH [Watanabe 2016, Watanabe 2015]; ooxA [Watanabe 2015]; SoxB [Watanabe 2015]

Protein in Pseudomonas putida: ooxA (Q88EK6), ooxB (Q88EK5) (subunits alpha and beta; isolated from soil) [Watanabe 2015]
Natural substrates and products in Pseudomonas putida: N2-(D-1,3-dicarboxypropyl)-L-arginine + FAD + H2O -> L-arginine + 2-oxoglutarate + FADH2 (i.e. nopaline) [Watanabe 2015]; N2-(D-1-carboxyethyl)-L-arginine + FAD + H2O -> L-arginine + pyruvate + FADH2 (i.e. D-octopine) [Watanabe 2015]
Substrates and products in Pseudomonas putida: analysis of specificity of electron acceptors using 2,6-dichloroindophenol, 4-iodonitrotetrazolium violet (INT) or nitroblue tetrazolium (NBT) together with phenazine methosulfate (PMS) (electron-transfer intermediate), ferricyanide, horse heart cytochrome c, and NAD(P)+ [Watanabe 2015]
Cofactors in Pseudomonas putida: FAD [Watanabe 2015]; FMN (required for activity, the gamma-subunit has no effect on the binding of FMN) [Watanabe 2015]; [2Fe-2S]-center ([4Fe-4S] and [2Fe-2S] clusters bind to two different types of [Fe-S] binding sites in the gamma- and alpha-subunits, respectively. Cysteine residues C380, C382, C415, and C420 coordinate with the [Fe-S] clusters. The [2Fe-2S] cluster is important for structural folding and enzyme catalysis) [Watanabe 2015]; [4Fe-4S]-center ([4Fe-4S] and [2Fe-2S] clusters bind to two different types of [Fe-S] binding sites in the gamma- and alpha-subunits, respectively. Cysteine residues C56, C61, C64, and C77 coordinate with the [Fe-S] clusters) [Watanabe 2015]
Metals and ions in Pseudomonas putida: Fe2+ (in iron-sufur clusters, [4Fe-4S] and [2Fe-2S], overview) [Watanabe 2015]
KM in Pseudomonas putida: 0.0078 mM for N2-(D-1-carboxyethyl)-L-arginine (pH 9.0, 30°C, with 2,6-dichloroindophenol, recombinant His6-tagged enzyme) [Watanabe 2015]; 0.077 mM for N2-(D-1,3-dicarboxypropyl)-L-arginine (pH 9.0, 30°C, with nitroblue tetrazolium (NBT) together with phenazine methosulfate, recombinant His6-tagged enzyme) [Watanabe 2015]; 0.127 mM for N2-(D-1,3-dicarboxypropyl)-L-arginine (pH 9.0, 30°C, with 4-iodonitrotetrazolium violet (INT) together with phenazine methosulfate, recombinant His6-tagged enzyme) [Watanabe 2015]; 0.379 mM for N2-(D-1,3-dicarboxypropyl)-L-arginine (pH 9.0, 30°C, with cytochrome c, recombinant His6-tagged enzyme) [Watanabe 2015]; 0.379 mM for N2-(D-1,3-dicarboxypropyl)-L-arginine (pH 9.0, 30°C, with ferricyanide, recombinant His6-tagged enzyme) [Watanabe 2015]; 0.476 mM for N2-(D-1,3-dicarboxypropyl)-L-arginine (pH 9.0, 30°C, with 2,6-dichloroindophenol, recombinant His6-tagged enzyme) [Watanabe 2015]
kcat in Pseudomonas putida: 2.3 s-1 for N2-(D-1-carboxyethyl)-L-arginine (pH 9.0, 30°C, with 2,6-dichloroindophenol, recombinant His6-tagged enzyme) [Watanabe 2015]; 17.33 s-1 for N2-(D-1,3-dicarboxypropyl)-L-arginine (pH 9.0, 30°C, with ferricyanide, recombinant His6-tagged enzyme) [Watanabe 2015]; 23.17 s-1 for N2-(D-1,3-dicarboxypropyl)-L-arginine (pH 9.0, 30°C, with nitroblue tetrazolium (NBT) together with phenazine methosulfate, recombinant His6-tagged enzyme) [Watanabe 2015]; 91.5 s-1 for N2-(D-1,3-dicarboxypropyl)-L-arginine (pH 9.0, 30°C, with 4-iodonitrotetrazolium violet (INT) together with phenazine methosulfate, recombinant His6-tagged enzyme) [Watanabe 2015]; 298.67 s-1 for N2-(D-1,3-dicarboxypropyl)-L-arginine (pH 9.0, 30°C, with cytochrome c, recombinant His6-tagged enzyme) [Watanabe 2015]; 315 s-1 for N2-(D-1,3-dicarboxypropyl)-L-arginine (pH 9.0, 30°C, with 2,6-dichloroindophenol, recombinant His6-tagged enzyme) [Watanabe 2015]
kcat/KM in Pseudomonas putida: 45.73 mM-1 s-1 for N2-(D-1,3-dicarboxypropyl)-L-arginine (pH 9.0, 30°C, with ferricyanide, recombinant His6-tagged enzyme) [Watanabe 2015]; 294.87 mM-1 s-1 for N2-(D-1-carboxyethyl)-L-arginine (pH 9.0, 30°C, with 2,6-dichloroindophenol, recombinant His6-tagged enzyme) [Watanabe 2015]; 300.9 mM-1 s-1 for N2-(D-1,3-dicarboxypropyl)-L-arginine (pH 9.0, 30°C, with nitroblue tetrazolium (NBT) together with phenazine methosulfate, recombinant His6-tagged enzyme) [Watanabe 2015]; 661.77 mM-1 s-1 for N2-(D-1,3-dicarboxypropyl)-L-arginine (pH 9.0, 30°C, with 2,6-dichloroindophenol, recombinant His6-tagged enzyme) [Watanabe 2015]; 720.47 mM-1 s-1 for N2-(D-1,3-dicarboxypropyl)-L-arginine (pH 9.0, 30°C, with 4-iodonitrotetrazolium violet (INT) together with phenazine methosulfate, recombinant His6-tagged enzyme) [Watanabe 2015]; 788.05 mM-1 s-1 for N2-(D-1,3-dicarboxypropyl)-L-arginine (pH 9.0, 30°C, with cytochrome c, recombinant His6-tagged enzyme) [Watanabe 2015]
Function in Pseudomonas putida: evolution (opine dehydrogenase (OpnDH) belongs to a group of so-called dye-linked dehydrogenases that catalyze the oxidation of various organic acids, amino acids, and alcohols in the presence of an artificial electron acceptor, such as 2,6-dichloroindophenol, in which FAD and/or FMN is commonly contained as a prosthetic group(s). This enzyme is phylogenetically related to hydrogen cyanide synthase, EC 1.4.99.5, from bacteria, D-hydroxyproline dehydrogenase from bacteria, and L-proline dehydrogenase, EC 1.5.5.2, from archaea. In contrast to Agrobacterium species, PpOpnDH and BjOpnDH, genes are located on the chromosome. Pseudomonas putida strain KT2440 very recently acquired this ability by horizontal gene transfer (not plasmid transfer). Convergent evolution of OpnDH) [Watanabe 2015]; the beta-subunit functions as a catalytic subunit by itself [Watanabe 2015]
Subunits in Pseudomonas putida: heterododecamer (alpha4beta4gamma4, 4 * 42000, beta-subunit, + 4 * 9000, gamma-subunit, + 4 * 45000, alpha-subunit, SDS-PAGE) [Watanabe 2015]; PpOpnDH (alpha4beta4gamma4) contained 2 FAD (alpha- and beta-subunits), 1 FMN (between the alpha- and beta-subunits), and 1 [2Fe-2S] iron-sulfur cluster (gamma-subunit) within the structural unit of alphabetagamma. The beta- and alpha-subunit are both necessary for substrate binding, but the beta-subunit functions as a catalytic subunit by itself [Watanabe 2015]
pH optimum in Pseudomonas putida: 9 (assay at) [Watanabe 2015]
Temperature optimum in Pseudomonas putida: 30 °C (assay at) [Watanabe 2015]
Cloning in Pseudomonas putida: PpOdhB, PpOdhC, and PpOdhA genes in the PpOdhABC gene cluster, the genes encoding the beta-, gamma-, and alpha-subunits are arranged in tandem on the bacterial genome, genetic structure overview, and amino acid sequence determination, analysis, and comparisons, genetic structure, phylogenetic analysis, recombinant expression as N-terminally His6-tagged proteins in Escherichia coli strain BL21(DE3), recombinant expression of the PpOdhABC gene cluster in Pseudomonas putida [Watanabe 2015]
Purification in Pseudomonas putida: recombinant His6-tagged enzyme from Escherichia coli strain BL21(DE3) by nickel affinity chromatography, ultrafiltration, dialysis, and gel filtration [Watanabe 2015]
Names used in Pseudomonas putida: flavin-containing opine dehydrogenase [Watanabe 2015]; Nox/Oox-like protein [Watanabe 2015]; OdhA [Watanabe 2015]; odhB [Watanabe 2015]; odhC [Watanabe 2015]; OpnDH [Watanabe 2015]

Protein in Bradyrhizobium japonicum USDA110: ooxA (Q89E96), bll7193 (Q89E94), soxB (Q89E97) (subunits BjOdhA (bll7191 or ooxA), BjOdhB1 (bll7193), and BjOdhB2 (bll7190 or soxB)) [Watanabe 2016, Watanabe 2015]
Natural substrates and products in Bradyrhizobium japonicum USDA110: N2-(D-1-carboxyethyl)-L-arginine + FAD + H2O -> L-arginine + pyruvate + FADH2 (i.e. D-octopine) [Watanabe 2016, Watanabe 2015]
Substrates and products in Bradyrhizobium japonicum USDA110: N2-(D-1-carboxyethyl)-L-arginine + FAD + H2O -> L-arginine + pyruvate + FADH2 (i.e. D-octopine, the electrons obtained through the oxidation of octopine are received by FMN via FAD in the beta-subunit, and finally transferred to an electron acceptor via the [2Fe-2S] cluster bound to [Fe-S]site 2, FAD in the alpha-subunit, and/or [4Fe-4S] cluster bound to [Fe-S]site 1. 2,6-Dichloroindophenol is used as final electron acceptor) [Watanabe 2016]; analysis of specificity of electron acceptors using 2,6-dichloroindophenol, 4-iodonitrotetrazolium violet (INT) or nitroblue tetrazolium (NBT) together with phenazine methosulfate (PMS) (electron-transfer intermediate), ferricyanide, horse heart cytochrome c, and NAD(P)+. Enzyme BjOdhAB2C and BjOdhAB1C both function as octopine-specific OpnDH, poor activity with nopaline [Watanabe 2015]

Protein in Pseudomonas putida KT 2240: ooxA (Q88EK6), ooxB (Q88EK5) (subunits alpha and beta; isolated from soil) [Watanabe 2015]
Natural substrates and products in Pseudomonas putida KT 2240: N2-(D-1,3-dicarboxypropyl)-L-arginine + FAD + H2O -> L-arginine + 2-oxoglutarate + FADH2 (i.e. nopaline) [Watanabe 2015]; N2-(D-1-carboxyethyl)-L-arginine + FAD + H2O -> L-arginine + pyruvate + FADH2 (i.e. D-octopine) [Watanabe 2015]
Substrates and products in Pseudomonas putida KT 2240: analysis of specificity of electron acceptors using 2,6-dichloroindophenol, 4-iodonitrotetrazolium violet (INT) or nitroblue tetrazolium (NBT) together with phenazine methosulfate (PMS) (electron-transfer intermediate), ferricyanide, horse heart cytochrome c, and NAD(P)+ [Watanabe 2015]

References:
[Watanabe 2016] Watanabe, S.; Tajima, K.; Matsui, K.; Watanabe, Y. Characterization of iron-sulfur clusters in flavin-containing opine dehydrogenase (2016), Biosci. Biotechnol. Biochem., 80, 2371-2375 .
[Watanabe 2015] Watanabe, S.; Sueda, R.; Fukumori, F.; Watanabe, Y. Characterization of flavin-containing opine dehydrogenase from bacteria (2015), PLoS ONE, 10, e0138434 .